# Alk (anaplastic lymphoma kinase)

Organism: Mus musculus
Source: PhosphoSitePlus kinase-substrate dataset
Notation: residue and position, then seven residues on each side, with modifiable residues in lower case

Substrates (1):
- Stat3 (signal transducer and activator of transcription 3): Y705 DPGsAAPyLktkFIC (in vivo, human kinase)
